aurantiamide
Homo sapiens, Comparative Toxicogenomics Database, MeSH C574018

Interactions in context:
- aurantiamide binds to and affects the activity of SRC protein (PMID 22470466)
